A compound

Properties:
Formula: C21H24O5
Exact mass: 356.1624
Mol weight: 356.41

Classification:
Phytochemical compounds > Phenylpropanoids > Coumarins > Furanocoumarins

The compound described above: Rutamarin
KEGG compound C09308

Cross-references:
CAS: 14882-94-1
PubChem: 11499
ChEBI: 8920
KNApSAcK: C00002495
PDB-CCD: LX8[PDBj]
J-GLOBAL: J13.449J
